Biosynthetic routes to scorpinone (4), (+)-ascosalitoxin (5), ascochitine (6) and palmarumycin CP1 (8) from hexaketide and heptaketide precursors
Modulation of polyketide biosynthetic pathway of the endophytic fungus, Anteaglonium sp. FL0768, by copper (II) and anacardic acid. Jair Mafezoli, et al. Phytochem Lett. 2018 Dec;28:157-163. PMC6660184, F4
